Relations of Homo sapiens sterol in HumanCyc, through Pathway Commons
Pathway Commons derived these pairs by rule from the database's reactions. Any PMIDs belong to those reactions, and may not test the pair.

sterol is produced from steroid ester.
sterol is used to produce 1-O-acyl-sn-glycero-3-phosphocholine(1+); steroid ester.
sterol reacts with 1,2-diacyl-sn-glycero-3-phosphocholine(1+).